Text mining of the figure suggests these Homo sapiens genes: HMGA1, ATP8A2, DOLK, ACACA, BCL2A1, WDTC1, FDPS, DECR1

Caption: Acetyl-CoA is a common substrate of the mevalonate pathway and the synthesis of very long-chain fatty acids (VLCFA).
Paper: Synthesis of Dolichols in Candida albicans Is Co-Regulated with Elongation of Fatty Acids. Anna Janik, et al. Int J Mol Sci. 2022 Jan;23(1):409. PMC8745096, F1
Pathway figure: Synthesis of Dolichols in Candida albicans Is Co-Regulated with Elongation of Fatty Acids
